EC 1.3.8.8: long-chain acyl-CoA dehydrogenase (BRENDA) (part 1 of 3)
Synonyms: ACAD 9, AcdB, acyl-CoA dehydrogenase 9, BACH, CTE-II, LCAD, long chain acyl coenzyme A dehydrogenase, long chain acyl-CoA dehydrogenase, long-chain acyl-CoA dehydrogenase, long-chain acyl-CoA hydrolase, long-chain acyl-coenzyme A dehydrogenase, MCAD, medium long-chain acyl-CoA dehydrogenase, More, MTE-II, palmitoyl-CoA dehydrogenase, palmitoyl-coenzyme A dehydrogenase, PtmO4, type-II acyl-CoA thioesterase, very long chain acyl-CoA dehydrogenase, very long-chain acyl-CoA dehydrogenase, very-long-chain acyl-CoA dehydrogenase, very-long-chain acyl-coenzyme A dehydrogenase, VLCAD, VLMCAD
BRENDA pathways: lipid metabolism
KEGG pathways: Fatty acid degradation
MetaCyc pathways: (8E,10E)-dodeca-8,10-dienol biosynthesis; 2-methyl-branched fatty acid beta-oxidation; oleate beta-oxidation

Protein:
- Rattus norvegicus, Bos taurus, Homo sapiens, Sus scrofa, Mus musculus, Caenorhabditis elegans [Suzuki 1989, Matsubara 1989, Ikeda 1983, Ikeda 1987, Ikeda 1985a, Okamura-Ikeda 1985, Ikeda 1985b, Ikeda 1985c, Dommes 1984, Furuta 1981a, Veitch 1988, Chalmers 1987, Hall 1976, Nandy 1996, Eder 1997, Yamada 1987, Hauge 1956, Bauche 1981, Gohil 1983, Furuta 1981b, Veitch 1989, Ijlst 1993, Djordjevic 1994, Aoyama 1995, Battaile 1998]
- further papers [Takagi 2003, Berger 2004, Takagi 2006, Yamada 2005, Mason 2005, Oey 2006, Djouadi 2005, Merritt II 2006, Werdich 2007, McAndrew 2008, Zia 2007, Goetzman 2007, Primassin 2008, Tajima 2008, Zhang 2007, Arnold 2009, Korematsu 2009, ter Veld 2009, Li 2010, Maher 2010]
- 8-year-old male autistic patient; Homo sapiens [Clark-Taylor 2004]
- common sunflower; Helianthus annuus [Bode 1999]
- mice heterozygous for a mutation in LCAD, strain B6.129S6-Acadltm1Uab Hsd; Mus musculus [Beattie 2008]
- strains: TH181, TH182, TH183, RS3010; Escherichia coli [Hughes 1988]
- Acadl (P51174); Mus musculus [Kurtz 1998]
- ACADVL (P49748); Homo sapiens [Gobin-Limballe 2007, Law 2007]
- acdB (Q8L0X1) (gene acdB); Acinetobacter sp., Acinetobacter sp. M-1 [Tani 2002]
- D8L2U8; Streptomyces platensis, Streptomyces platensis SB12029 [Rudolf 2015]

Natural substrates and products:
- catalyses the initial step of mitochondrial beta-oxidation of long-chain fatty acids with a chain length of 14 to 20 carbons; Homo sapiens [Zia 2007]
- enzyme deficiency may ba a cause of autism, physiological alterations in case of enzyme deficiency are in TCA energy metabolism, ammonia detoxification, and synthesis of omega-3 DHA, and elevated acyl-carnitine levels, the mitochondrial enzyme is responsible for beta-oxidation of branched and unsaturated fatty acids with preference for long-chain fatty acids; Homo sapiens [Clark-Taylor 2004]
- 2,6-dimethylheptanoyl-CoA + oxidized flavin -> 2,3-dehydro-2,6-dimethylheptanoyl-CoA + reduced flavin (specific LCAD substrate); Homo sapiens [Maher 2010]
- lauroyl-CoA + acceptor -> 2-dodecenoyl-CoA + reduced acceptor (enzyme shows preference for long-chain fatty acids); Acinetobacter sp., Acinetobacter sp. M-1 [Tani 2002]
- palmitoyl-CoA + electron-transfer flavoprotein -> (2E)-2-hexadecenoyl-CoA + reduced electron-transfer flavoprotein (enzyme does not affect all acyl-CoA utilizing cellular processes); Mus musculus [Takagi 2003]

Substrates and products:
- CTE-II highly specific for the hydrolysis of acyl-CoAs; Homo sapiens [Yamada 2005]
- enzyme has broad substrate specificity with preference for medium- and long-chain fatty acids, overview; Homo sapiens [Clark-Taylor 2004]
- enzyme-catalyzed proton-deuteron exchange experiments in absence of an electron acceptor, deuterium atom replaces hydrogen from C-2 giving experimental evidence for the initial C-2 proton abstraction; Rattus norvegicus [Ikeda 1985b]
- hydrolysis of acyl-CoAs; Mus musculus, Rattus norvegicus [Yamada 2005]
- reaction with acyl-CoA in absence of an electron acceptor, half-reaction, suggests the catalytic base and flavin adenine dinucleotide are located in a pocket; Rattus norvegicus [Ikeda 1985a]
- (R/S)-2-methylpalmitoyl-CoA + electron-transfer flavoprotein -> 2,3-dehydro-2-methylpalmitoyl-CoA + reduced electron-transfer flavoprotein; Homo sapiens [Battaile 1998]
- (S)-2-methylpentadecanoyl-CoA + electron-transfer flavoprotein -> 2-methyl-2-pentadecenoyl-CoA + reduced electron-transfer flavoprotein; Homo sapiens [Battaile 1998]
- 2-methylheptanoyl-CoA + acceptor -> ? (activity assay); Mus musculus [Beattie 2008]
- 3-keto-palmitoyl-CoA + acceptor -> ?; Homo sapiens [Oey 2006]
- 4-cis-7-cis-decadienoyl-CoA + Meldola's Blue -> 2-trans-4,7-cis,cis-decatrienoyl-CoA + reduced meldola blue; Bos taurus [Dommes 1984]
- 4-cis-decenoyl-CoA + Meldola's Blue -> 2-trans-4-cis-decadienoyl-CoA + reduced meldola blue; Bos taurus [Dommes 1984]
- 5-cis-decenoyl-CoA + Meldola's Blue -> 2-trans-5-cis-decadienoyl-CoA + reduced meldola blue; Bos taurus [Dommes 1984]
- 6-cis-decenoyl-CoA + Meldola's Blue -> 2-trans-6-cis-decadienoyl-CoA + reduced meldola blue; Bos taurus [Dommes 1984]
- acyl-CoA + acceptor -> 2,3-dehydroacyl-CoA + reduced acceptor; Homo sapiens, Mus musculus [Gobin-Limballe 2007, Werdich 2007, Primassin 2008, Zhang 2007]
- arachidonoyl-CoA + acceptor -> ? + reduced acceptor (48.9% activity compared to the wild type enzyme); Homo sapiens [Goetzman 2007]
- arachidonoyl-CoA + electron transfer flavoprotein -> (2E,5Z,8Z,11Z,14Z)-2,5,8,11,14-eicosapentaenoyl-CoA + reduced electron transfer flavoprotein (48.9% activity compared to palmitoyl-CoA); Homo sapiens [Goetzman 2007]
- arachidonoyl-CoA + phenazine methosulfate -> (2E,5Z,8Z,11Z,14Z)-2,5,8,11,14-eicosapentaenoyl-CoA + reduced phenazine methosulfate; Rattus norvegicus [Ikeda 1985c]
- butyryl-CoA + electron-transfer flavoprotein -> 2-butenoyl-CoA + reduced electron-transfer flavoprotein; Rattus norvegicus, Bos taurus [Furuta 1981a, Hall 1976]
- butyryl-CoA + phenazine methosulfate -> 2-butenoyl-CoA + reduced phenazine methosulfate; Rattus norvegicus [Furuta 1981a]
- cis,cis,cis,cis-4,7,10,13-hexadecatetraenoyl-CoA + Meldola's Blue -> 2-trans-4,7,10,13-cis,cis,cis,cis-hexadecapentaenoyl-CoA + reduced meldola blue; Bos taurus [Dommes 1984]
- decanoyl-CoA + electron-transfer flavoprotein -> 2-decenoyl-CoA + reduced electron-transfer flavoprotein; Rattus norvegicus, Homo sapiens, Sus scrofa [Ikeda 1985c, Furuta 1981a, Chalmers 1987, Eder 1997, Hauge 1956]
- decanoyl-CoA + Meldola's Blue -> 2-decenoyl-CoA + reduced meldola blue (product: trans-isomer); Bos taurus [Dommes 1984]
- decanoyl-CoA + phenazine methosulfate -> (2E)-2-decenoyl-CoA + reduced phenazine methosulfate; Rattus norvegicus, Homo sapiens, Helianthus annuus [Suzuki 1989, Ikeda 1983, Ikeda 1985c, Furuta 1981a, Yamada 1987, Djordjevic 1994, Aoyama 1995, Bode 1999]
- decanoyl-CoA + phenazine methosulfate -> (2E)-2-decenoyl-CoA + reduced phenazine methosulfate (trans-isomer); Rattus norvegicus [Ikeda 1985a]
- docosanoyl-CoA + electron-transfer flavoprotein -> 2-docosenoyl-CoA + reduced electron-transfer flavoprotein; Rattus norvegicus [Ikeda 1985c, Furuta 1981a]
- docosanoyl-CoA + phenazine methosulfate -> 2-docosenoyl-CoA + reduced phenazine methosulfate; Rattus norvegicus [Ikeda 1985c, Furuta 1981a]
- dodecanoyl-CoA + electron-transfer flavoprotein -> 2-dodecenoyl-CoA + reduced electron-transfer flavoprotein; Rattus norvegicus, Homo sapiens, Sus scrofa [Ikeda 1985c, Furuta 1981a, Chalmers 1987, Eder 1997, Hauge 1956]
- dodecanoyl-CoA + Meldola's Blue -> 2-dodecenoyl-CoA + reduced meldola blue (product: trans-isomer); Bos taurus [Dommes 1984]
- dodecanoyl-CoA + phenazine methosulfate -> (2E)-2-dodecenoyl-CoA + reduced phenazine methosulfate; Rattus norvegicus, Homo sapiens, Helianthus annuus [Suzuki 1989, Ikeda 1983, Ikeda 1985c, Furuta 1981a, Yamada 1987, Aoyama 1995, Bode 1999]
- dodecanoyl-CoA + phenazine methosulfate -> (2E)-2-dodecenoyl-CoA + reduced phenazine methosulfate (trans-isomer); Rattus norvegicus [Ikeda 1985a]
- eicosanoyl-CoA + electron-transfer flavoprotein -> trans-2-eicosenoyl-CoA + reduced electron-transfer flavoprotein; Rattus norvegicus, Sus scrofa [Ikeda 1985c, Furuta 1981a, Hauge 1956]
- eicosanoyl-CoA + phenazine methosulfate -> trans-2-eicosenoyl-CoA + reduced phenazine methosulfate; Rattus norvegicus [Ikeda 1983, Ikeda 1985c, Furuta 1981a]
- erucoyl-CoA + phenazine methosulfate -> (2E,13Z)-2,13-docosadienoyl-CoA + reduced phenazine methosulfate; Rattus norvegicus [Ikeda 1985c]
- hexanoyl-CoA + electron-transfer flavoprotein -> 2-hexenoyl-CoA + reduced electron-transfer flavoprotein; Rattus norvegicus, Homo sapiens, Sus scrofa [Furuta 1981a, Eder 1997, Hauge 1956]
- hexanoyl-CoA + Meldola's Blue -> (2E)-2-hexenoyl-CoA + reduced meldola blue (product: trans-isomer); Bos taurus [Dommes 1984]
- hexanoyl-CoA + phenazine methosulfate -> 2-hexenoyl-CoA + reduced phenazine methosulfate; Rattus norvegicus, Helianthus annuus [Furuta 1981a, Bode 1999]
- hexanoyl-CoA + phenazine methosulfate -> 2-hexenoyl-CoA + reduced phenazine methosulfate (trans-isomer); Rattus norvegicus [Ikeda 1985a]
- lineoyl-CoA + acceptor -> 2,9,12-octadecatrienoyl-CoA + reduced acceptor (12.5% activity compared to the wild type enzyme); Homo sapiens [Goetzman 2007]
- linolenoyl-CoA + phenazine methosulfate -> (2E,6Z,9Z,12Z)2,6,9,12-octadecatetraenoyl-CoA + reduced phenazine methosulfate; Rattus norvegicus [Ikeda 1985c]
- linoleoyl-CoA + acceptor -> 2,9,12-octadecatrienoyl-CoA + reduced acceptor; Homo sapiens [Clark-Taylor 2004]
- linoleoyl-CoA + electron transfer flavoprotein -> 2,9,12-octadecatrienoyl-CoA + reduced electron transfer flavoprotein (12.5% activity compared to palmitoyl-CoA); Homo sapiens [Goetzman 2007]
- linoleoyl-CoA + phenazine methosulfate -> (2E,9Z,12Z)-2,9,12-octadecatrienoyl-CoA + reduced phenazine methosulfate; Rattus norvegicus [Ikeda 1985c]
- myristoyl-CoA + acceptor -> 2-tetradecenoyl-CoA + reduced acceptor; Homo sapiens [McAndrew 2008]
- myristoyl-CoA + acceptor -> ? + reduced acceptor (51.1% activity compared to the wild type enzyme); Homo sapiens [Goetzman 2007]
- myristoyl-CoA + acceptor -> trans(2)-tetradecenoyl-CoA + reduced acceptor; Homo sapiens [McAndrew 2008]
- myristoyl-CoA + electron transfer flavoprotein -> ? + reduced electron transfer flavoprotein (51.1% activity compared to palmitoyl-CoA); Homo sapiens [Goetzman 2007]
- octanoyl-CoA + acceptor -> 2-octenoyl-CoA + reduced acceptor; Rattus norvegicus [Mason 2005]
- octanoyl-CoA + acceptor -> ?; Homo sapiens [Korematsu 2009]
- octanoyl-CoA + acceptor -> ? (MCAD activity assay); Homo sapiens [ter Veld 2009]
- octanoyl-CoA + electron-transfer flavoprotein -> 2-octenoyl-CoA + reduced electron-transfer flavoprotein; Rattus norvegicus, Bos taurus, Homo sapiens, Sus scrofa [Ikeda 1985c, Furuta 1981a, Hall 1976, Eder 1997, Hauge 1956]
- octanoyl-CoA + Meldola's Blue -> (2E)-2-octenoyl-CoA + reduced meldola blue (product: trans-isomer); Bos taurus [Dommes 1984]
- octanoyl-CoA + phenazine methosulfate -> 2-octenoyl-CoA + reduced phenazine methosulfate; Rattus norvegicus, Homo sapiens, Helianthus annuus [Ikeda 1983, Ikeda 1985c, Furuta 1981a, Yamada 1987, Djordjevic 1994, Bode 1999]
- octanoyl-CoA + phenazine methosulfate -> 2-octenoyl-CoA + reduced phenazine methosulfate (trans-isomer); Rattus norvegicus [Ikeda 1985a]
- oleoyl-CoA + acceptor -> (2E,9Z)-2,9-octadecadienoyl-CoA + reduced acceptor; Mus musculus [Zhang 2007]
- oleoyl-CoA + acceptor -> 2,9-octadecadienoyl-CoA + reduced acceptor; Homo sapiens, Rattus norvegicus [Clark-Taylor 2004, Yamada 2005]
- oleoyl-CoA + acceptor -> 2,9-octadecadienoyl-CoA + reduced acceptor (40.8% activity compared to the wild type enzyme); Homo sapiens [Goetzman 2007]
- oleoyl-CoA + electron transfer flavoprotein -> 2,9-octadecadienoyl-CoA + reduced electron transfer flavoprotein (40.8% activity compared to palmitoyl-CoA); Homo sapiens [Goetzman 2007]
- oleoyl-CoA + phenazine methosulfate -> (2E,9Z)-2,9-octadecadienoyl-CoA + reduced phenazine methosulfate; Rattus norvegicus [Ikeda 1985c]
- omega-phenyldecanoyl-CoA + phenazine methosulfate -> 10-phenyl-2-decenoyl-CoA + reduced phenazine methosulfate; Rattus norvegicus [Yamada 1987]
- omega-phenyldodecanoyl-CoA + phenazine methosulfate -> 12-phenyl-2-dodecenoyl-CoA + reduced phenazine methosulfate; Rattus norvegicus [Yamada 1987]
- palmitoleoyl-CoA + acceptor -> (2E,9Z)-2,9-hexadecadienoyl-CoA + reduced acceptor (34.8% activity compared to the wild type enzyme); Homo sapiens [Goetzman 2007]
- palmitoleoyl-CoA + acceptor -> ? (VLCAD activity assay); Homo sapiens [ter Veld 2009]
- palmitoleoyl-CoA + electron transfer flavoprotein -> (2E,9Z)-2,9-hexadecadienoyl-CoA + reduced electron transfer flavoprotein (34.8% activity compared to palmitoyl-CoA); Homo sapiens [Goetzman 2007]
- palmitoleoyl-CoA + phenazine methosulfate -> (2E,9Z)-2,9-hexadecadienoyl-CoA + reduced phenazine methosulfate; Rattus norvegicus [Ikeda 1985c]
- palmitoyl-CoA + acceptor -> 2,3-unsaturated-palmitoyl-CoA + reduced acceptor; Homo sapiens [Gobin-Limballe 2007]
- palmitoyl-CoA + acceptor -> ?; Homo sapiens [Korematsu 2009]
- palmitoyl-CoA + acceptor -> ? (VLCAD activity assay); Homo sapiens [ter Veld 2009]
- palmitoyl-CoA + acceptor -> ? (activity assay); Mus musculus [Beattie 2008]
- palmitoyl-CoA + electron transfer flavoprotein -> 2-hexadecenoyl-CoA + reduced electron transfer flavoprotein (100% activity with palmitoyl-CoA); Homo sapiens [Goetzman 2007]
- palmitoyl-CoA + electron-transfer flavoprotein -> (2E)-2-hexadecenoyl-CoA + reduced electron-transfer flavoprotein; Mus musculus, Homo sapiens, Rattus norvegicus [Takagi 2003, Yamada 2005, Mason 2005, Oey 2006, Djouadi 2005, Law 2007, Primassin 2008, Tajima 2008]
- palmitoyl-CoA + electron-transfer flavoprotein -> (2E)-2-hexadecenoyl-CoA + reduced electron-transfer flavoprotein (100% activity); Homo sapiens [Goetzman 2007]
- palmitoyl-CoA + electron-transfer flavoprotein -> 2-hexadecenoyl-CoA + reduced electron-transfer flavoprotein; Rattus norvegicus, Homo sapiens, Bos taurus, Sus scrofa [Ikeda 1985b, Ikeda 1985c, Furuta 1981a, Chalmers 1987, Hall 1976, Eder 1997, Hauge 1956, Battaile 1998, Merritt II 2006]
- palmitoyl-CoA + Meldola's Blue -> 2-hexadecenoyl-CoA + reduced meldola blue (product: trans-isomer); Bos taurus [Dommes 1984]
- palmitoyl-CoA + phenazine methosulfate -> 2-hexadecenoyl-CoA + reduced phenazine methosulfate; Rattus norvegicus, Homo sapiens, Helianthus annuus [Suzuki 1989, Ikeda 1983, Okamura-Ikeda 1985, Ikeda 1985c, Furuta 1981a, Furuta 1981b, Djordjevic 1994, Bode 1999]
- palmitoyl-CoA + phenazine methosulfate -> 2-hexadecenoyl-CoA + reduced phenazine methosulfate (trans-isomer); Rattus norvegicus [Ikeda 1985a]
- platensimycin ML1 + electron-transfer flavoprotein -> ?; Streptomyces platensis, Streptomyces platensis SB12029 [Rudolf 2015]
- stearoyl-CoA + acceptor -> 2-octadecenoyl-CoA + reduced acceptor (39% activity compared to the wild type enzyme); Homo sapiens [Goetzman 2007]
- stearoyl-CoA + electron transfer flavoprotein -> 2-octadecenoyl-CoA + reduced electron transfer flavoprotein (39.0% activity compared to palmitoyl-CoA); Homo sapiens [Goetzman 2007]
- stearoyl-CoA + electron-transfer flavoprotein -> 2-octadecenoyl-CoA + reduced electron-transfer flavoprotein; Rattus norvegicus, Homo sapiens, Sus scrofa [Ikeda 1985c, Furuta 1981a, Chalmers 1987, Eder 1997, Hauge 1956]
- stearoyl-CoA + Meldola's Blue -> 2-octadecenoyl-CoA + reduced meldola blue (product: trans-isomer); Bos taurus [Dommes 1984]
- stearoyl-CoA + phenazine methosulfate -> 2-octadecenoyl-CoA + reduced phenazine methosulfate; Rattus norvegicus, Helianthus annuus [Suzuki 1989, Ikeda 1983, Ikeda 1985c, Furuta 1981a, Bode 1999]
- stearoyl-CoA + phenazine methosulfate -> 2-octadecenoyl-CoA + reduced phenazine methosulfate (trans-isomer); Rattus norvegicus [Ikeda 1985a]
- tetradecanoyl-CoA + electron-transfer flavoprotein -> 2-tetradecenoyl-CoA + reduced electron-transfer flavoprotein; Rattus norvegicus, Homo sapiens, Sus scrofa [Ikeda 1985c, Furuta 1981a, Chalmers 1987, Eder 1997, Hauge 1956]
- tetradecanoyl-CoA + Meldola's Blue -> 2-tetradecenoyl-CoA + reduced meldola blue (product: trans-isomer); Bos taurus [Dommes 1984]
- tetradecanoyl-CoA + phenazine methosulfate -> 2-tetradecenoyl-CoA + reduced phenazine methosulfate; Rattus norvegicus, Homo sapiens, Helianthus annuus [Suzuki 1989, Ikeda 1983, Ikeda 1985c, Furuta 1981a, Aoyama 1995, Bode 1999]
- tetradecanoyl-CoA + phenazine methosulfate -> 2-tetradecenoyl-CoA + reduced phenazine methosulfate (trans-isomer); Rattus norvegicus [Ikeda 1985a]

Cofactors:
- FAD; Rattus norvegicus, Bos taurus, Sus scrofa, Caenorhabditis elegans [Ikeda 1983, Okamura-Ikeda 1985, Ikeda 1985c, Hall 1976, Hauge 1956, Li 2010]
- FAD (1 mol per mol of subunit, participates directly in the catalytic reaction); Acinetobacter sp. [Tani 2002]
- FAD (2- to 3-fold decrease of activity in the absence of cofactor); Helianthus annuus [Bode 1999]
- FAD (riboflavin deficient diet decreases the enzymatic activity); Rattus norvegicus [Veitch 1988, Veitch 1989]
- flavin (a flavoenzyme); Homo sapiens [Maher 2010]

Activators (+):
- bezafibrate (increased VLCAD residual enzyme activity in the presence of 0.4 mM bezafibrate); Homo sapiens [Gobin-Limballe 2007]
- bezafibrate (stimulates VLCAD gene expression to 44% in normal and to 150% in VLCAD-deficient fibroblasts, increases activity 2.2fold in normal fibroblasts, induces a dose-dependent increase in palmitate oxidation capacities in cells from patients with the myopathic form of VLCAD deficiency, complete normalization of cell fatty acid oxidation capacities after exposure to 500 mM for 48 h, but not in cells from severely affected patients); Homo sapiens [Djouadi 2005]
- Clofibrate (activation, treated animals receiving 0.5% w/w neutralized acid for 2 weeks); Rattus norvegicus [Veitch 1988]
- peroxisome proliferator; Rattus norvegicus [Yamada 2005]
- Triton X-100 (restores activity during ischemia); Rattus norvegicus [Mason 2005]

References:
[Suzuki 1989] Suzuki, H.; Yamada, J.; Watanabe, T.; Suga, T. Compartmentation of dicarboxylic acid beta-oxidation in rat liver: importance of peroxisomes in the metabolism of dicarboxylic acids (1989), Biochim. Biophys. Acta, 990, 25-30.
[Matsubara 1989] Matsubara, Y.; Indo, Y.; Naito, E.; Ozasa, H.; Glassberg, R.; Vockley, J.; Ikeda, Y.; Kraus, J.; Tanaka, K. Molecular cloning and nucleotide sequence of cDNAs encoding the precursors of rat long chain acyl-coenzyme A, short chain acyl-coenzyme A, and isovaleryl-coenzyme A dehydrogenases. Sequence homology of four enzymes of the acyl-CoA dehydrogenase family (1989), J. Biol. Chem., 264, 16321-16331.
[Ikeda 1983] Ikeda, Y.; Dabrowski, C.; Tanaka, K. Separation and properties of five distinct acyl-CoA dehydrogenases from rat liver mitochondria. Identification of a new 2-methyl branched chain acyl-CoA dehydrogenase (1983), J. Biol. Chem., 258, 1066-1076.
[Ikeda 1987] Ikeda, Y.; Keese, S.M.; Fenton, W.A.; Tanaka, K. Biosynthesis of four rat liver mitochondrial acyl-CoA dehydrogenases: in vitro synthesis, import into mitochondria, and processing of their precursors in a cell-free system and in cultured cells (1987), Arch. Biochem. Biophys., 252, 662-674.
[Ikeda 1985a] Ikeda, Y.; Okamura-Ikeda, K.; Tanaka, K. Spectroscopic analysis of the interaction of rat liver short-chain, medium-chain, and long-chain acyl coenzyme A dehydrogenases with acyl coenzyme A substrates (1985), Biochemistry, 24, 7192-7199.
[Okamura-Ikeda 1985] Okamura-Ikeda, K.; Ikeda, Y.; Tanaka, K. An essential cysteine residue located in the vicinity of the FAD-binding site in short-chain, medium-chain, and long-chain acyl-CoA dehydrogenases from rat liver mitochondria (1985), J. Biol. Chem., 260, 1338-1345.
[Ikeda 1985b] Ikeda, Y.; Hine, D.G.; Okamura-Ikeda, K.; Tanaka, K. Mechanism of action of short-chain, medium-chain, and long-chain acyl-CoA dehydrogenases. Direct evidence for carbanion formation as an intermediate step using enzyme-catalyzed C-2 proton/deuteron exchange in the absence of C-3 exchange (1985), J. Biol. Chem., 260, 1326-1337.
[Ikeda 1985c] Ikeda, Y.; Okamura-Ikeda, K.; Tanaka, K. Purification and characterization of short-chain, medium-chain, and long-chain acyl-CoA dehydrogenases from rat liver mitochondria. Isolation of the holo- and apoenzymes and conversion of the apoenzyme to the holoenzyme (1985), J. Biol. Chem., 260, 1311-1325.
[Dommes 1984] Dommes, V.; Kunau, W.H. Purification and properties of acyl coenzyme A dehydrogenases from bovine liver. Formation of 2-trans,4-cis-decadienoyl coenzyme A (1984), J. Biol. Chem., 259, 1789-1797.
[Furuta 1981a] Furuta, S.; Miyazawa, S.; Hashimoto, T. Purification and properties of rat liver acyl-CoA dehydrogenases and electron transfer flavoprotein (1981), J. Biochem., 90, 1739-1750.
[Veitch 1988] Veitch, K.; Draye, J.P.; van Hoof, F.; Stanley, H.; Sherratt, H.S. Effects of riboflavin deficiency and clofibrate treatment on the five acyl-CoA dehydrogenases in rat liver mitochondria (1988), Biochem. J., 254, 477-481.
[Chalmers 1987] Chalmers, R.A.; English, N. Fatty acid oxidation in cultured skin fibroblasts from patients with inherited disorders of fatty acid metabolism: studies on the specificity of acyl-CoA dehydrogenases (1987), Biochem. Soc. Trans., 15, 489-491.
[Hall 1976] Hall, C.L.; Heijkenskjöld, L.; Bartfai, T.; Ernster, L.; Kamin, H. Acyl coenzyme A dehydrogenases and electron-transferring flavoprotein from beef hart mitochondria (1976), Arch. Biochem. Biophys., 177, 402-414.
[Nandy 1996] Nandy, A.; Kieweg, V.; Kraeutle, F.G.; Vock, P.; Kuechler, B.; Bross, P.; Kim, J.J.P.; Rasched, I.; Ghisla, S. Medium-long-chain chimeric human acyl-CoA dehydrogenase: medium-chain enzyme with the active center base arrangement of long-chain acyl-CoA dehydrogenase (1996), Biochemistry, 35, 12402-12411.
[Eder 1997] Eder, M.; Krautle, F.; Dong, Y.; Vock, P.; Kieweg, V.; Kim, J.J.; Strauss, A.W.; Ghisla, S. Characterization of human and pig kidney long-chain-acyl-CoA dehydrogenases and their role in beta-oxidation (1997), Eur. J. Biochem., 245, 600-607.
[Yamada 1987] Yamada, J.; Ogawa, S.; Horie, S.; Watanabe, T.; Suga, T. Participation of peroxisomes in the metabolism of xenobiotic acyl compounds: comparison between peroxisomal and mitochondrial beta-oxidation of omega-phenyl fatty acids in rat liver (1987), Biochim. Biophys. Acta, 921, 292-301.
[Hauge 1956] Hauge, J.G.; Crane, F.L.; Beinert, H. On the mechanism of dehydrogenation of fatty acyl derivatives of coenzyme A (1956), J. Biol. Chem., 219, 727-733.
[Bauche 1981] Bauche, F.; Sabourault, D.; Giudicelli, Y.; Nordmann, J.; Nordmann, R. 2-Mercaptoacetate administration depresses the beta-oxidation pathway through an inhibition of long-chain acyl-CoA dehydrogenase activity (1981), Biochem. J., 196, 803-809.
[Gohil 1983] Gohil, K.; Jones, D.A.; Edwards, R.H.T. Fatty acid oxidation in human skeletal muscle mitochondria (1983), Biochem. Soc. Trans., 11, 728-729.
[Furuta 1981b] Furuta, S.; Miyazawa, S.; Hashimoto, T. Induction of acyl-CoA dehydrogenases and electron transfer flavoprotein and their roles in fatty acid oxidation in rat liver mitochondria (1981), J. Biochem., 90, 1751-1756.
[Hughes 1988] Hughes, K.T.; Simons R.W.; Nunn, W.D. Regulation of fatty acid degradation in Escherichia coli: fadR superrepressor mutants are unable to utilize fatty acids as the sole carbon source (1988), J. Bacteriol., 170, 1666-1671.
[Veitch 1989] Veitch, K.; Draye, J.P.; Vamecq, J.; Causey, A.G.; Barlett, K.; Sherratt, H.S.A; Van Hoof,F. Altered acyl-CoA metabolism in riboflavin deficiency (1989), Biochim. Biophys. Acta, 1006, 335-343.
[Ijlst 1993] Ijlst, L.; Wanders,R.J.A. A simple spectrophotometric assay for long-chain acyl-CoA dehydrogenase activity measurements in human skin fibroblasts (1993), Ann. Clin. Biochem., 30, 293-297.
[Djordjevic 1994] Djordjevic, S.; Dong, Y.; Paschke, R.; Frerman, F.E.; Strauss, A.W.; Kim, J.J. Identification of the catalytic base in long chain acyl-CoA dehydrogenase (1994), Biochemistry, 33, 4258-4264.
[Aoyama 1995] Aoyama, T.; Souri, M.; Ushikubo, S.; Kamijo, T.; Yamaguchi, S.; Kelley, R.I.; Rhead, W.J.; Uetake, K.; Tanaka, K.; Hashimoto, T. Purification of human very-long-chain acyl-coenzyme A dehydrogenase and characterization of its deficiency in seven patients (1995), J. Clin. Invest., 95, 2465-2473.
[Battaile 1998] Battaile, K.P.; McBurney, M.; Van Veldhoven, P.P.; Vockley, J. Human long chain, very long chain and medium chain acyl-CoA dehydrogenases are specific for the S-enantiomer of 2-methylpentadecanoyl-CoA (1998), Biochim. Biophys. Acta, 1390, 333-338.
[Kurtz 1998] Kurtz, D.M.; Tolwani, R.J.; Wood, P.A. Structural characterization of the mouse long-chain acyl-CoA dehydrogenase gene and 5' regulatory region (1998), Mamm. Genome, 9, 361-365.
[Bode 1999] Bode, K.; Hooks, M.A.; Couee, I. Identification, separation, and characterization of acyl-coenzyme A dehydrogenases involved in mitochondrial beta-oxidation in higher plants (1999), Plant Physiol., 119, 1305-1314.
[Takagi 2003] Takagi, M.; Yamakawa, H.; Watanabe, T.; Suga, T.; Yamada, J. Inducible expression of long-chain acyl-CoA hydrolase gene in cell cultures (2003), Mol. Cell. Biochem., 252, 379-385.
[Tani 2002] Tani, A.; Ishige, T.; Sakai, Y.; Kato, N. Two acyl-CoA dehydrogenases of Acinetobacter sp. strain M-1 that uses very long-chain n-alkanes (2002), J. Biosci. Bioeng., 94, 326-329.
[Clark-Taylor 2004] Clark-Taylor, T.; Clark-Taylor, B.E. Is autism a disorder of fatty acid metabolism? Possible dysfunction of mitochondrial beta-oxidation by long chain acyl-CoA dehydrogenase (2004), Med. Hypotheses, 62, 970-975.
[Berger 2004] Berger, P.S.; Wood, P.A. Disrupted blastocoele formation reveals a critical developmental role for long-chain acyl-CoA dehydrogenase (2004), Mol. Genet. Metab., 82, 266-272.
[Takagi 2006] Takagi, M.; Ohtomo, T.; Hiratsuka, K.; Kuramochi, Y.; Suga, T.; Yamada, J. Localization of a long-chain acyl-CoA hydrolase in spermatogenic cells in mice (2006), Arch. Biochem. Biophys., 446, 161-166.
[Yamada 2005] Yamada, J. Long-chain acyl-CoA hydrolase in the brain (2005), Amino Acids, 28, 273-278.
[Mason 2005] Mason, K.E.; Stofan, D.A.; Szweda, L.I. Inhibition of very long chain acyl-CoA dehydrogenase during cardiac ischemia (2005), Arch. Biochem. Biophys., 437, 138-143.
[Oey 2006] Oey, N.A.; Ruiter, J.P.N.; Ijlst, L.; Attie-Bitach, T.; Vekemans, M.; Wanders, R.J.A.; Wijburg, F.A. Acyl-CoA dehydrogenase 9 (ACAD 9) is the long-chain acyl-CoA dehydrogenase in human embryonic and fetal brain (2006), Biochem. Biophys. Res. Commun., 346, 33-37.
[Djouadi 2005] Djouadi, F.; Aubey, F.; Schlemmer, D.; Ruiter, J.P.N.; Wanders, R.J.A.; Strauss, A.W.; Bastin, J. Bezafibrate increases very-long-chain acyl-CoA dehydrogenase protein and mRNA expression in deficient fibroblasts and is a potential therapy for fatty acid oxidation disorders (2005), Hum. Mol. Genet., 14, 2695-2703.
[Merritt II 2006] Merritt II, J.L.; Matern, D.; Vockley, J.; Daniels, J.; Ngyen, T.V.; Schowalter, D.B. In vitro characterization and in vivo expression of human very-long chain acyl-CoA dehydrogenase (2006), Mol. Genet. Metab., 88, 351-358.
[Gobin-Limballe 2007] Gobin-Limballe, S.; Djouadi, F.; Aubey, F.; Olpin, S.; Andresen, B.S.; Yamaguchi, S.; Mandel, H.; Fukao, T.; Ruiter, J.P.; Wanders, R.J.; McAndrew, R.; Kim, J.J.; Bastin, J. Genetic basis for correction of very-long-chain acyl-coenzyme A dehydrogenase deficiency by bezafibrate in patient fibroblasts: toward a genotype-based therapy (2007), Am. J. Hum. Genet., 81, 1133-1143.
[Werdich 2007] Werdich, A.A.; Baudenbacher, F.; Dzhura, I.; Jeyakumar, L.H.; Kannankeril, P.J.; Fleischer, S.; LeGrone, A.; Milatovic, D.; Aschner, M.; Strauss, A.W.; Anderson, M.E.; Exil, V.J. Polymorphic ventricular tachycardia and abnormal Ca2+ handling in very-long-chain acyl-CoA dehydrogenase null mice (2007), Am. J. Physiol. Heart Circ. Physiol., 292, H2202-H2211.
[Law 2007] Law, L.K.; Tang, N.L.; Tong, M.K.; Mak, T.W.; Wanders, R.J.; Lam, C.W. Novel missense mutations in the first Chinese patient with very-long-chain acyl-CoA dehydrogenase deficiency (2007), Clin. Chim. Acta, 375, 173-174.
[McAndrew 2008] McAndrew, R.P.; Wang, Y.; Mohsen, A.W.; He, M.; Vockley, J.; Kim, J.J. Structural basis for substrate fatty acyl chain specificity: crystal structure of human very-long-chain acyl-CoA dehydrogenase (2008), J. Biol. Chem., 283, 9435-9443.
[Zia 2007] Zia, A.; Kolodny, E.H.; Pastores, G.M. Very long chain acyl-CoA dehydrogenase deficiency in a pair of mildly affected monozygotic twin sister in their late fifties (2007), J. Inherit. Metab. Dis., 30, 817-817.
[Goetzman 2007] Goetzman, E.S.; Wang, Y.; He, M.; Mohsen, A.W.; Ninness, B.K.; Vockley, J. Expression and characterization of mutations in human very long-chain acyl-CoA dehydrogenase using a prokaryotic system (2007), Mol. Genet. Metab., 91, 138-147.
[Primassin 2008] Primassin, S.; Ter Veld, F.; Mayatepek, E.; Spiekerkoetter, U. Carnitine supplementation induces acylcarnitine production in tissues of very long-chain acyl-CoA dehydrogenase-deficient mice, without replenishing low free carnitine (2008), Pediatr. Res., 63, 632-637.
[Tajima 2008] Tajima, G.; Sakura, N.; Shirao, K.; Okada, S.; Tsumura, M.; Nishimura, Y.; Ono, H.; Hasegawa, Y.; Hata, I.; Naito, E.; Yamaguchi, S.; Shigematsu, Y.; Kobayashi, M. Development of a new enzymatic diagnosis method for very-long-chain acyl-CoA dehydrogenase deficiency by detecting 2-hexadecenoyl-CoA production and its application in tandem mass spectrometry-based selective screening and newborn screening in Japan (2008), Pediatr. Res., 64, 667-672.
[Zhang 2007] Zhang, D.; Liu, Z.X.; Choi, C.S.; Tian, L.; Kibbey, R.; Dong, J.; Cline, G.W.; Wood, P.A.; Shulman, G.I. Mitochondrial dysfunction due to long-chain acyl-CoA dehydrogenase deficiency causes hepatic steatosis and hepatic insulin resistance (2007), Proc. Natl. Acad. Sci. USA, 104, 17075-17080.
[Beattie 2008] Beattie, S.G.; Goetzman, E.; Tang, Q.; Conlon, T.; Campbell-Thompson, M.; Matern, D.; Vockley, J.; Flotte, T.R. Recombinant adeno-associated virus-mediated gene delivery of long chain acyl coenzyme A dehydrogenase (LCAD) into LCAD-deficient mice (2008), J. Gene Med., 10, 1113-1123.
[Arnold 2009] Arnold, G.L.; Van Hove, J.; Freedenberg, D.; Strauss, A.; Longo, N.; Burton, B.; Garganta, C.; Ficicioglu, C.; Cederbaum, S.; Harding, C.; Boles, R.G.; Matern, D.; Chakraborty, P.; Feigenbaum, A. A Delphi clinical practice protocol for the management of very long chain acyl-CoA dehydrogenase deficiency (2009), Mol. Genet. Metab., 96, 85-90.
[Korematsu 2009] Korematsu, S.; Kosugi, Y.; Kumamoto, T.; Yamaguchi, S.; Izumi, T. Novel mutation of early, perinatal-onset, myopathic-type very-long-chain acyl-CoA dehydrogenase deficiency (2009), Pediatr. Neurol., 41, 151-153.
[ter Veld 2009] ter Veld, F.; Mueller, M.; Kramer, S.; Haussmann, U.; Herebian, D.; Mayatepek, E.; Laryea, M.D.; Primassin, S.; Spiekerkoetter, U. A novel tandem mass spectrometry method for rapid confirmation of medium- and very long-chain acyl-CoA dehydrogenase deficiency in newborns (2009), PLoS ONE, 4, e6449.
[Li 2010] Li, Z.; Zhai, Y.; Fang, J.; Zhou, Q.; Geng, Y.; Sun, F. Purification, crystallization and preliminary crystallographic analysis of very-long-chain acyl-CoA dehydrogenase from Caenorhabditis elegans (2010), Acta Crystallogr. Sect. F, 66, 426-430.
[Maher 2010] Maher, A.C.; Mohsen, A.W.; Vockley, J.; Tarnopolsky, M.A. Low expression of long-chain acyl-CoA dehydrogenase in human skeletal muscle (2010), Mol. Genet. Metab., 100, 163-167.
[Rudolf 2015] Rudolf, J.D.; Dong, L.B.; Huang, T.; Shen, B. A genetically amenable platensimycin- and platencin-overproducer as a platform for biosynthetic explorations: a showcase of PtmO4, a long-chain acyl-CoA dehydrogenase (2015), Mol. Biosyst., 11, 2717-2726.